Organism: Homo sapiens

Regulation collected from pathway and interaction resources:
1. STAT6 (Signal transducer and activator of transcription 6) regulates transcription of [this gene product] [PAZAR; PMID 21828071]

Intercellular roles and location: intracellular

Target: RIMKLB
Identifier: Q9ULI2
Protein name: Beta-citrylglutamate synthase B